A compound

Properties
* Formula: C19H17N3O
* Exact mass: 303.1372
* Mol weight: 303.36

Classification
* Phytochemical compounds > Alkaloids > Alkaloids derived from tryptophan and anthranilic acid > Quinazoline alkaloids

Name of this compound: Evodiamine
KEGG compound C09187

Cross-references
* CAS: 518-17-2
* PubChem: 11379
* KNApSAcK: C00001727
* NIKKAJI: J9.430G
